Schematic diagram showing the interaction between NW arenaviruses and host innate immune response
Innate immune response to arenaviral infection: a focus on the highly pathogenic New World hemorrhagic arenaviruses. Takaaki Koma, et al. J Mol Biol. ;425(24):10.1016/j.jmb.2013.09.028. PMC3864108, F1

Schematic diagram showing the interaction between NW arenaviruses and host innate immune response. Arenavirus NPs possess 3′-5′ exonuclease activity and are proposed to degrade viral dsRNA or ssRNA to reduce the exposure of viral RNA to RIG-I and MDA-5. Z protein of the New World arenavirus, but not of the Old World arenavirus, inhibits RIG-I signaling cascade probably as a result of its direct binding to RIG-I protein. NP further interacts with IKKε and inhibits TBK-1/ IKKε activation to interfere with phosphorylation and activation of IRF-3 or IRF-7. NP prevents activation of NF-κB. It is still unclear whether suppression of TBK-1/ IKKε complex by NP could directly lead to inhibition of NF-κB activation. On the other hand, New World arenavirus JUNV GP is recognized by TLR2 pathway and triggers IFN and cytokine production in mouse macrophages.

Text mining of the figure suggests these Homo sapiens genes: TLR2, TLR1, TLR6, MAL, TRAF3, TBK1, IRF3, MYD88
Text mining of the figure suggests these Mus musculus genes: Tlr2, Tlr1, Tlr6, Mal, Traf3, Tbk1, Irf7, Ifna, Myd88
